Relations between molecules in a Homo sapiens pathway from Biofactoid.
These relations were computed from reaction records, so a cited paper may support only one of the underlying steps.

farnesyl group affects RHEB.
Found in complexes with one another: MLST8, MTOR, RPTOR [PMID 12150925, 12150926, 12718876, 14681455, 15268862, 15467718 and 17 more].

Genes (4): MLST8, MTOR, RHEB, RPTOR
Small molecules (1): farnesyl group

Pathway: Rheb regulates nuclear mTORC1 activity independent of farnesylation.